Pathway: L-proline degradation into L-glutamate
Organism: Bacillus anthracis

Class: Amino-acid degradation

Sub-pathway: L-glutamate from L-proline
Step 2 of 2: 1-pyrroline-5-carboxylate dehydrogenase, gene rocA (BA_0309), UniProt Q81ZF8, EC 1.2.1.88
  L-glutamate 5-semialdehyde + NAD(+) + H2O = L-glutamate + NADH + 2 H(+) [RHEA:30235]
  Function: Oxidizes L-glutamate 5-semialdehyde (the open-chain tautomer of 1-pyrroline-5-carboxylate/P5C) to L-glutamate in the second step of proline degradation.
  Evidence for the pathway: by sequence model
